# alpha-Amylcinnamaldehyde
KEGG compound C12288
Also called: alpha-Pentylcinnamaldehyde

Properties:
Formula: C14H18O
Exact mass: 202.1358
Mol weight: 202.29

Cross-references:
CAS: 122-40-7
PubChem: 14432
NIKKAJI: J9.183I
